Relations between molecules in a Homo sapiens pathway from NCI Pathway Interaction Database.
Pathway Commons derived these pairs by rule from the database's reactions. Any PMIDs belong to those reactions, and may not test the pair.

- CCNA2 changes the state of RB1 [PMID 8242749, 8626527, 10323868, 10375532, 12730199, 16360038 and 4 more].
- CCND1 changes the state of FOXM1 [PMID 16913845]; RB1 [PMID 1826560, 1828392, 1828393, 1828394, 8246996, 8413249 and 21 more].
- CCNE1 changes the state of RB1 [PMID 1826560, 1828392, 1828393, 1828394, 8246996, 8413249 and 18 more].
- CDK2 changes the state of RB1 [PMID 1756735, 1826560, 1828392, 1828393, 1828394, 8242749 and 227 more].
- CDK4 changes the state of FOXM1 [PMID 15302935, 16913845, 18669648, 19276368, 21712546, 22094256 and 12 more]; RB1 [PMID 1756735, 1826560, 1828392, 1828393, 1828394, 8246996 and 232 more].
- GSK3A changes the state of FOXM1 [PMID 16875671].
- CCNA2 controls phosphorylation of FOXM1 [PMID 15024056, 16504183, 16875671, 16913845, 18285455, 19160488].
- CCNB1 controls phosphorylation of FOXM1 [PMID 15024056, 18285455, 19160488].
- CCNE1 controls phosphorylation of FOXM1 [PMID 16504183, 16875671, 16913845].
- CDK1 controls phosphorylation of FOXM1 [PMID 15024056, 18285455, 18669648, 19160488, 19737929, 21712546 and 10 more].
- CDK2 controls phosphorylation of FOXM1 [PMID 15024056, 16504183, 16875671, 16913845, 18285455, 19160488 and 1 more].
- CHEK2 controls phosphorylation of FOXM1 [PMID 17101782].
- MAP2K1 controls phosphorylation of FOXM1 [PMID 15671063].
- CDKN2A controls expression of AURKB [PMID 15531365, 16314512, 17173139]; BIRC5 [PMID 16314512, 17173139]; PLK1 [PMID 15531365, 15654331, 17173139].
- FOXM1 controls expression of AURKB [PMID 15531365, 16314512, 17173139]; BIRC5 [PMID 16314512, 17173139]; BRCA2, XRCC1 [PMID 17101782]; CCNB1 [PMID 11682060, 15531365, 15654331, 15671063, 22391450, 31390744]; CCNB2 [PMID 15654331, 23109430]; CCND1, ONECUT1, TGFA [PMID 16618419]; CDC25B [PMID 12482952, 15531365, 15671063, 16314512]; CDK1 [PMID 15531365]; CENPA, CENPB, CKS1B, SKP2 [PMID 16314512]; CENPF, ETV5, GAS1, NEK2 [PMID 15654331]; ESR1 [PMID 16809346]; FOS, H2BC1, HSPA1A, HSPA1B [PMID 16965535]; LAMA4 [PMID 15817462]; MMP2 [PMID 17404569]; MYC [PMID 16965535, 17141659]; NFATC3 [PMID 17366632]; PLK1 [PMID 15531365, 15654331, 17173139, 19160488, 21258399, 22391450].
- ONECUT1 controls expression of CCND1, TGFA [PMID 16618419].
- SP1 controls expression of MYC [PMID 16965535, 17141659].
- Found in complexes with one another: CDKN2A, FOXM1.
- Found in complexes with one another: CREBBP, FOXM1.
- Found in complexes with one another: EP300, FOXM1.
- Found in complexes with one another: FOXM1, ONECUT1.
- Found in complexes with one another: FOXM1, RB1.
- Found in complexes with one another: FOXM1, SP1.
- Found in complexes with one another: CCNA2, CDK2 [PMID 8475101, 12006500, 14681455, 16009130].
- Found in complexes with one another: CCNE1, CDK2 [PMID 8560263, 14681455, 15838514, 17409098].
- Found in complexes with one another: CCNB1, CDK1 [PMID 7903056, 8070405, 10716937, 11331587, 12006500, 12124778 and 3 more].
- Found in complexes with one another: CCND1, CDK4 [PMID 7903056, 8930396, 9447971, 9467962, 14681455, 15735718].

Genes (42): AURKB, BIRC5, BRCA2, CCNA2, CCNB1, CCNB2, CCND1, CCNE1, CDC25B, CDK1, CDK2, CDK4, CDKN2A, CENPA, CENPB, CENPF, CHEK2, CKS1B, CREBBP, EP300, ESR1, ETV5, FOS, FOXM1, GAS1, GSK3A, H2BC1, HSPA1A, HSPA1B, LAMA4, MAP2K1, MMP2, MYC, NEK2, NFATC3, ONECUT1, PLK1, RB1, SKP2, SP1, TGFA, XRCC1

Pathway: FOXM1 transcription factor network